FANCC mutation
KEGG variant 2176v1, Homo sapiens
Type: Loss of function
Gene: FANCC  FA complementation group C

Variations
* mutations; OmimVar: 613899

Networks
* Interstrand crosslink repair (nt06508)

Diseases
* Fanconi anemia (H00238)

References
* Murer-Orlando M et al. FACC gene mutations and early prenatal diagnosis of Fanconi's anaemia. Lancet 342:686 (1993) PMID:8103176
